Organism: Mus musculus

Receptors in cell-cell communication lists:
1. Pla2r1 (Secretory phospholipase A2 receptor): listed by Baccin 2020, Cain 2020, CellTalkDB, ConnectomeDB2025, LIANA mouse consensus, OmniPath ligrecextra, Skelly 2018; secreted ligand; curators' verdict: not expressed; PMID 11019817, 10922494

Ligand: Pla2g10
Protein name: Group 10 secretory phospholipase A2